MNXR96340: Bis(5'-adenosyl)-triphosphatase

Reaction: 2 H(+) + ADP + AMP = P(1),P(3)-bis(5'-adenosyl) triphosphate + H2O
Mass and charge balanced.
Compounds:
- H(+) (MNXM1; mnx:PROTON), H, charge 1, SMILES [H+]
- ADP (MNXM40333; chebi:456216), C10H12N5O10P2, charge -3, SMILES NC1=NC=NC2=C1N=CN2[C@@H]1O[C@H](COP(=O)([O-])OP(=O)([O-])[O-])[C@@H](O)[C@H]1O
- AMP (MNXM728294; chebi:456215), C10H12N5O7P, charge -2, SMILES NC1=NC=NC2=C1N=CN2[C@@H]1O[C@H](COP(=O)([O-])[O-])[C@@H](O)[C@H]1O
- P(1),P(3)-bis(5'-adenosyl) triphosphate (MNXM3683; chebi:58529), C20H24N10O16P3, charge -3, SMILES NC1=C2N=CN([C@@H]3O[C@H](COP(=O)([O-])OP(=O)([O-])OP(=O)([O-])OC[C@H]4O[C@@H](N5C=NC6=C(N)N=CN=C65)[C@H](O)[C@@H]4O)[C@@H](O)[C@H]3O)C2=NC=N1
- H2O (WATER; mnx:WATER), H2O, charge 0, SMILES [H]O[H]
EC numbers: 3.1.4.1 (phosphodiesterase I); 3.6.1.29 (bis(5'-adenosyl)-triphosphatase); 3.6.1.9 (nucleotide diphosphatase)

The same reaction in each source database:
- BiGG BTP (Bis(5'-adenosyl)-triphosphatase): ADP C10H12N5O10P2 + AMP C10H12N5O7P + 2 H+ = H2O H2O + P1,P3-Bis(5'-adenosyl) triphosphate
- BiGG DNTP (Dinucleosidetriphosphatase): ADP C10H12N5O10P2 + AMP C10H12N5O7P + 2 H+ = H2O H2O + P1,P3-Bis(5'-adenosyl) triphosphate
- KEGG R00187 (P1,P3-bis(5'-adenosyl)-triphosphate adenylohydrolase): P1,P3-Bis(5'-adenosyl) triphosphate + H2O <=> ADP + AMP
- MetaCyc BIS5-ADENOSYL-TRIPHOSPHATASE-RXN: P1,P3-bis(5'-adenosyl) triphosphate + H2O => 2 H+ + AMP + ADP
- Rhea 13893: P(1),P(3)-bis(5'-adenosyl) triphosphate + H2O = AMP + ADP + 2 H(+)
- SABIO-RK 735: H2O + P1,P3-Bis(5'-adenosyl) triphosphate = ADP + AMP
- ModelSEED rxn00136 (P1,P3-bis(5'-adenosyl)-triphosphate adenylohydrolase; 1-P,3-P-bis(5'-adenosyl)-triphosphate adenylohydrolase; P1,P3-Bis(5'-adenosyl) triphosphate adenylohydrolase; R00187; bis(5'-adenosyl)-triphosphatase; diadenosine 5,5-P1,P3-triphosphatase; dinucleosidetriphosphatase): H2O + ApppA = ADP + AMP + H+
- ModelSEED rxn35437 (bis(5'-adenosyl)-triphosphatase; 1-P,3-P-bis(5'-adenosyl)-triphosphate adenylohydrolase; P1,P3-Bis(5'-adenosyl) triphosphate adenylohydrolase; P1,P3-bis(5'-adenosyl)-triphosphate adenylohydrolase; R_BTP; diadenosine 5,5-P1,P3-triphosphatase; dinucleosidetriphosphatase): H2O + ApppA = ADP + AMP + H+
- VMH HMR_9497: Water + Diadenosine triphosphate => 2 h + ADP + AMP
